Photochemical strategy for pyrazole to imidazole conversion
PMC13213477
